Module: Erythromycin biosynthesis, propanoyl-CoA + methylmalonyl-CoA => deoxyerythronolide B => erythromycin A/B
KEGG module M00774
Class: Pathway modules > Biosynthesis of terpenoids and polyketides > Macrolide biosynthesis

Reaction steps
Step 1: Propanoyl-CoA + (S)-Methylmalonyl-CoA => 6-Deoxyerythronolide B. Propanoyl-CoA + 6 (S)-Methylmalonyl-CoA + 6 NADPH + 6 H+ <=> 6-Deoxyerythronolide B + 7 CoA + 6 CO2 + H2O + 6 NADP+ (R00918, EC 2.3.1.94); catalysed by 6-deoxyerythronolide-B synthase EryAI (eryAI, K10817), 6-deoxyerythronolide B synthase EryAII (eryAII, K24563), 6-deoxyerythronolide B synthase EryAIII (eryAIII, K24564).
Step 2: 6-Deoxyerythronolide B => Erythronolide B. 6-Deoxyerythronolide B + 2 Reduced ferredoxin + 2 H+ + Oxygen <=> Erythronolide B + 2 Oxidized ferredoxin + H2O (R05270, EC 1.14.15.35); catalysed by 6-deoxyerythronolide B hydroxylase (eryF, CYP107A, K14366).
Step 3: Erythronolide B => 3-O-alpha-Mycarosylerythronolide B. Erythronolide B + dTDP-L-mycarose <=> 3-O-alpha-Mycarosylerythronolide B + dTDP (R05530, EC 2.4.1.328); catalysed by erythronolide mycarosyltransferase (eryBV, K14367).
Step 4: 3-O-alpha-Mycarosylerythronolide B => Erythromycin D. dTDP-D-desosamine + 3-O-alpha-Mycarosylerythronolide B <=> Erythromycin D + dTDP (R05531, EC 2.4.1.278); catalysed by 3-alpha-mycarosylerythronolide B desosaminyl transferase (eryCIII, K14368), 3-alpha-mycarosylerythronolide B desosaminyl transferase auxiliary protein (eryCII, K15997).
Step 5: Erythromycin D => Erythromycin C. Erythromycin D + NADPH + H+ + Oxygen <=> Erythromycin C + NADP+ + H2O (R05522, EC 1.14.13.154); catalysed by erythromycin 12 hydroxylase (eryK, CYP113A, K14370).
Step 6: Erythromycin C => Erythromycin. S-Adenosyl-L-methionine + Erythromycin C <=> S-Adenosyl-L-homocysteine + Erythromycin (R05520, EC 2.1.1.254); catalysed by erythromycin 3''-O-methyltransferase (eryG, K14369).
Step 7: From the product of step 4: Erythromycin D => Erythromycin B. S-Adenosyl-L-methionine + Erythromycin D <=> S-Adenosyl-L-homocysteine + Erythromycin B (R05532, EC 2.1.1.254); catalysed by erythromycin 3''-O-methyltransferase (eryG, K14369).

Required orthologs, block by block
Step 1: complex of 6-deoxyerythronolide-B synthase EryAI (eryAI, K10817) + 6-deoxyerythronolide B synthase EryAII (eryAII, K24563) + 6-deoxyerythronolide B synthase EryAIII (eryAIII, K24564)
Step 2: 6-deoxyerythronolide B hydroxylase (eryF, CYP107A, K14366)
Step 3: erythronolide mycarosyltransferase (eryBV, K14367)
Step 4: complex of 3-alpha-mycarosylerythronolide B desosaminyl transferase (eryCIII, K14368) + 3-alpha-mycarosylerythronolide B desosaminyl transferase auxiliary protein (eryCII, K15997)
Step 5: erythromycin 12 hydroxylase (eryK, CYP113A, K14370)
Step 6: erythromycin 3''-O-methyltransferase (eryG, K14369)

Logical definition
K10817+K24563+K24564 K14366 K14367 K14368+K15997 K14370 K14369

Organisms with the complete set
  1 genomes: Bacteria 1
  Including Saccharopolyspora erythraea

Pathways
  Biosynthesis of 12-, 14- and 16-membered macrolides (map00522)
  Metabolic pathways (map01100)
  Biosynthesis of secondary metabolites (map01110)
